# homospermidine synthase
KEGG ortholog K00808
Symbol: hss
EC: 2.5.1.44

Reactions catalysed
  2 Putrescine <=> sym-Homospermidine + Ammonia (R00018)

Pathways
  Tropane, piperidine and pyridine alkaloid biosynthesis (map00960)
  Biosynthesis of secondary metabolites (map01110)

Functional classification
  Enzymes > 2. Transferases > 2.5  Transferring alkyl or aryl groups, other than methyl groups > 2.5.1  Transferring alkyl or aryl groups, other than methyl groups (only sub-subclass identified to date) > 2.5.1.44  homospermidine synthase

Cross-references
  GO: 0047296

References
  Krossa S et al. Comprehensive Structural Characterization of the Bacterial Homospermidine Synthase-an Essential Enzyme of the Polyamine Metabolism. Sci Rep 6:19501 (2016) doi:10.1038/srep19501
